MCM8
Organism: Homo sapiens
Identifier: Q9UJA3
Protein name: DNA helicase MCM8

Regulation collected from pathway and interaction resources:
1. MYCN (N-myc proto-oncogene protein) activates MCM8 [SPIKE; PMID 17826980]
2. E2F4 (Transcription factor E2F4) induces transcription of MCM8 [DoRothEA-A, GEREDB, HTRIdb, PAZAR, RegNetwork, TRED, DoRothEA confidence A; PMID 16325355, 17531812]
3. AR (Androgen receptor) regulates transcription of MCM8 [HTRIdb; PMID 20610535]
4. E2F1 (Transcription factor E2F1) induces transcription of MCM8 [ExTRI, GEREDB, NTNU.Curated, TFactS, TRRUST, DoRothEA confidence A; PMID 16325355]
5. MYCN (N-myc proto-oncogene protein) induces transcription of MCM8 [DoRothEA-A, HTRI, HTRIdb, TRRUST, DoRothEA confidence A; PMID 17826980]
6. Binding partners, no direction known: MCM9 [HINT, IntAct; PMID 26215093, 26300262, 33961781, 37309874, 37535404]; MCMBP [HINT, IntAct; PMID 22540012, 24299456]

Intercellular roles and location: intracellular